Relations of Homo sapiens LY75-CD302 in Comparative Toxicogenomics Database, through Pathway Commons

LY75-CD302 is affected by cadmium atom [PMID 35301059]; cordycepin [PMID 34858524].